Dmrt1 (MGI:MGI:1354733)
Organism: Mus musculus
Type: Gene Ontology causal activity model

Annotated activities:
- Dmrt1 has chromatin binding; occurs in testis [direct assay: PMID 23473982]
- Dmrt1 has identical protein binding; input Dmrt1 [physical interaction: PMID 17605809]
- Dmrt1 acts causally upstream of or within spermatogenesis [mutant phenotype: PMID 17540358]
- Dmrt1 acts causally upstream of or within oocyte development (occurs in germ cell of ovary; results in development of female germ cell) [mutant phenotype: PMID 21621532]
- Dmrt1 acts causally upstream of or within Sertoli cell differentiation [mutant phenotype: PMID 17540358]
- Dmrt1 acts causally upstream of or within male gonad development [mutant phenotype: PMID 17540358]
- Dmrt1 acts causally upstream of or within regulation of nodal signaling pathway [mutant phenotype: PMID 23473982]
- Dmrt1 acts causally upstream of or within cell morphogenesis [mutant phenotype: PMID 17540358]
- Dmrt1 acts causally upstream of or within primordial germ cell migration [mutant phenotype: PMID 17540358]
- Dmrt1 acts causally upstream of or within positive regulation of male gonad development [mutant phenotype: PMID 21775990]
- Dmrt1 acts causally upstream of or within positive regulation of meiosis I [mutant phenotype: PMID 21621532]
- Dmrt1 acts causally upstream of or within developmental process involved in reproduction [genetic interaction: PMID 17540358]
- Dmrt1 acts causally upstream of or within Sertoli cell development (occurs in testis; results in development of Sertoli cell) [mutant phenotype: PMID 21775990]
- Dmrt1 has protein binding; input Dmrt3 [physical interaction: PMID 17605809]
- Dmrt1 has protein binding; input Dmrta2 [physical interaction: PMID 17605809]
- Dmrt1 has sequence-specific DNA binding [direct assay: PMID 17605809]
Other statements:
- Dmrt1 (located in cytoplasm (part of germ cell of ovary; part of female germ cell)) [direct assay: PMID 21621532]
- Dmrt1 (located in nucleus (part of female germ cell; part of germ cell of ovary)) [direct assay: PMID 21621532]